FANCD2: innate immunity interactions
Curated in InnateDB. Organism: Homo sapiens.

- Complex of 4 interactors (physical association). anti bait coimmunoprecipitation, lymphoblastoid cell line, PMID 25135477
- FANCD2 interacts with CREB1 (physical association; FANCD2 dna). chromatin immunoprecipitation array, lymphocyte, chronic myeloid leukemia cell line, PMID 18160048
- FANCD2 interacts with ELAVL1 (physical association; FANCD2 rna). anti bait coimmunoprecipitation, epithelial cell, cervical cancer cell line, PMID 19322201
- FANCD2 interacts with FAN1 (physical association). affinity chromatography technology, PMID 20603016; affinity chromatography technology, PMID 20603015; anti bait coimmunoprecipitation, lymphoblastoid cell line, PMID 25135477